ModelSEED model template for archaea, version 6. Each reaction is followed by the functional roles that bring it into a model.

L-Alanine <=> D-Alanine (rxn00283; conditional)
  requires: Alanine racemase, biosynthetic (EC 5.1.1.1) OR Alanine racemase, catabolic (EC 5.1.1.1) OR Alanine racemase (EC 5.1.1.1) OR Aspartate racemase (EC 5.1.1.13)
2-Oxoglutarate + D-Alanine <=> Pyruvate + D-Glutamate (rxn00849; conditional)
  requires: D-alanine aminotransferase (EC 2.6.1.21)
ATP + D-Alanine + (D-Ala1->2Gro-1-P)n => ADP + Phosphate + H+ + D-Alanyl-alanyl-poly(glycerolphosphate) (rxn06669; conditional)

These steps belong to the pathway D-Alanine metabolism.